Organism: Homo sapiens

Regulation collected from pathway and interaction resources:
1. MAP2K1 (Dual specificity mitogen-activated protein kinase kinase 1) acts on [this gene product] [HPRD, KEGG, Lit-BM-17, PhosphoPoint, Wang; PMID 9733512, 11266467]
2. ARHGAP8 (Rho GTPase-activating protein 8) activates [this gene product] [SIGNOR; PMID 28092672]
3. MAP2K2 (Dual specificity mitogen-activated protein kinase kinase 2) acts on [this gene product] [HPRD, KEGG, PhosphoPoint, Wang; PMID 9733512]
4. MAPK1 (Mitogen-activated protein kinase 1) acts on [this gene product] [HPRD, InnateDB, KEGG, PhosphoPoint, Wang; PMID 11266467]
5. MAPK3 (Mitogen-activated protein kinase 3) acts on [this gene product] [HPRD, PhosphoPoint, Wang; PMID 9733512]
6. Signalling regulators without a cited paper, each acts on [this gene product]: KSR2 [PhosphoPoint]
7. hsa-miR-8485 targets the mRNA of [this gene product] [miRTarBase; PMID 35959437]
8. Binding partners, no direction known: LAMTOR1 [HINT, IntAct; PMID 22980980, 25561175, 28935770, 29107538, 29123114, 29158492, 29285400, 31601708, 31672913, 31704029, 32868926, 33961781, 35338845, 36103527, 36697823, 37398436]; LAMTOR2 [BioGRID, HINT, HPRD, HuRI, IntAct, Lit-BM-17; PMID 15016825, 20655927, 11266467, 18479705, 20381137, 22980980, 25561175, 28935770, 29107538, 29123114, 29158492, 29285400, 31601708, 31672913, 31704029, 32868926, 33961781, 35271311, 35338845, 36103527, 36697823, 37398436, 21516116, 21988832, 25416956, 32296183]; SLC38A9 [HINT, IntAct; PMID 25561175, 33961781]

Intercellular roles and location: intracellular
SignaLink pathways: Receptor tyrosine kinase

Target: LAMTOR3
Identifier: Q9UHA4
Protein name: Ragulator complex protein LAMTOR3